2,4,5-trichlorophenol
Chrysemys picta, Comparative Toxicogenomics Database, MeSH C009534

Interactions in context:
- 2,4,5-trichlorophenol inhibits the reaction [[6-fluorotestosterone co-treated with Norgestrel] binds to and results in increased activity of AR protein] (PMID 33049310)
- 2,4,5-trichlorophenol binds to and results in increased activity of ESR1 protein (PMID 33049310)
- 2,4,5-trichlorophenol binds to and results in increased activity of THRA protein (PMID 33049310)
